Pathway figure: lncRNA H19 facilitates the proliferation and differentiation of human dental pulp stem cells via EZH2-dependent LATS1 methylation
Paper: lncRNA H19 facilitates the proliferation and differentiation of human dental pulp stem cells via EZH2-dependent LATS1 methylation. Zhen Du, et al. Mol Ther Nucleic Acids. 2021 Sep 3;25:116-126. PMC8339349, F7
Possible Homo sapiens genes, matched automatically to the figure's text: LATS1, H19, EZH2
Possible Mus musculus genes, matched automatically to the figure's text: Lats1, H19, Ezh2

Caption: lncRNA H19 controls biological behaviors of hDPSCs through the LATS1-mediated Hippo-YAP signaling pathwaylncRNA H19 recruits EZH2 to the LATS1 promoter region to induce H3K27me3, resulting in the inhibition of LATS1. The loss of LATS1 blocks the activation of the Hippo-YAP signaling pathway, thus enhancing dentin differentiation, proliferation, and migration capabilities.
